Reaction: 2,4,6-trinitrotoluene (MNXM1094296) + 2 NADH (MNXM10) + 2 H(+) (MNXM1) = 2-hydroxylamino-4,6-dinitrotoluene (MNXM2475) + 2 NAD(+) (MNXM8) + H2O (WATER)
Mass and charge balanced.

The same reaction in each source database:
- KEGG: Trinitrotoluene + 2 NADH + 2 H+ <=> 2-Hydroxylamino-4,6-dinitrotoluene + 2 NAD+ + H2O
- Rhea: 2,4,6-trinitrotoluene + 2 NADH + 2 H(+) = 2-hydroxylamino-4,6-dinitrotoluene + 2 NAD(+) + H2O
- ModelSEED: 2 NADH + 2 H+ + Trinitrotoluene = H2O + 2 NAD + 2-Hydroxylamino-4,6-dinitrotoluene

Names: R08042
EC numbers: 1.-.-.-
Source identifiers: KEGG R08042, Rhea 80091, ModelSEED rxn07832
MetaNetX MNXR111623
